iodoresiniferatoxin
organism not stated, Comparative Toxicogenomics Database, MeSH C468130

Interactions in context:
- iodoresiniferatoxin binds to and results in decreased activity of TRPV1 protein (PMID 18077685, 18508045, 19059400)
